Organism: Homo sapiens
Source: UniProt family, family

Members (2):
1. MDH1, MDH1B

Category: LDH/MDH superfamily, MDH type 2